FGD1 (Homo sapiens): relations recorded in NCI Pathway Interaction Database
Pathway Commons derived these pairs by rule from the database's reactions. Any PMIDs belong to those reactions, and may not test the pair.

FGD1 changes the state of CDC42 [PMID 1429634, 1439791, 1956381, 7479768, 7721814, 7753201 and 119 more].